Cnga1 (MGI:MGI:88436)
GO-CAM causal activity model. Organism: Mus musculus.

Other statements:
- Cnga1 (located in membrane) [direct assay: PMID 15634774]
- Cnga1 (located in photoreceptor outer segment (part of photoreceptor cell)) [direct assay: PMID 20592197]
- Cnga1 (located in photoreceptor outer segment) [direct assay: PMID 15634774]